TOP3A: innate immunity interactions
Curated in InnateDB. Organism: Homo sapiens.

TOP3A interacts with CDKN1A (physical association; CDKN1A dna). chromatin immunoprecipitation assay, epithelial cell, colorectal cancer cell line, PMID 24526736
TOP3A interacts with TP53 (physical association). chromatin immunoprecipitation assay, epithelial cell, colorectal cancer cell line, PMID 24526736
TP53 interacts with TOP3A (physical association). coimmunoprecipitation, epithelial cell, colorectal cancer cell line, PMID 24526736